# SPIN1
Organism: Homo sapiens

Complexes listed under this subunit:
- SPINDOC x2, SPIN1 x2 [PDB; PDB:7cna, PDB:7e9m, PDB:7ea1]
- SPIN1 x2 [PDB; PDB:2ns2, PDB:5jsj, PDB:5y5w, PDB:5jsg, PDB:6i8b]